# Low-affinity glucose transporter HXT4 (HXT4, YHR092C, UniProt P32467); also called Low-affinity glucose transporter LGT1

Organism: Saccharomyces cerevisiae S288C
Location: Cell membrane (Probable); Multi-pass membrane protein
General function: Involved in transmembrane transporter activity
Specific function: Low-affinity glucose transporter. Can also transport xylose

## Metabolites
D-Glucose; D-Fructose; hydron; D-Mannose

## Gene Ontology
Component: integral to membrane; cell part; membrane; membrane part; intrinsic to membrane
Function: transporter activity; transmembrane transporter activity; substrate-specific transmembrane transporter activity
Process: transmembrane transport; establishment of localization; transport

## References
PMID 7982576, PMID 8154188, PMID 8091229, PMID 14557538, PMID 17180689